L-arginine degradation IV (arginine decarboxylase/agmatine deiminase pathway)

Source: MetaCyc pathway diagram

Processes:
1. H+ + arg <=> CO2 + agmatine
   catalysed by: SpeA; arginine decarboxylase; pyruvoyl-dependent arginine decarboxylase (arginine decarboxylase proenzyme cleavage product α subunit, arginine decarboxylase proenzyme cleavage product β subunit); SpeA (needs or is activated by Mg2+ [outer membrane-bounded periplasmic space], PLP [outer membrane-bounded periplasmic space]) (inhibited by α-monofluoromethylagmatine [outer membrane-bounded periplasmic space], putrescine [outer membrane-bounded periplasmic space], α-difluoromethylarginine [outer membrane-bounded periplasmic space], α -allenylagmatine [outer membrane-bounded periplasmic space], spermidine [outer membrane-bounded periplasmic space], α-monofluoromethylarginine [outer membrane-bounded periplasmic space], (E)-α-monofluoromethyldehydroarginine [outer membrane-bounded periplasmic space], α -ethynylagmatine [outer membrane-bounded periplasmic space]); ADC; AdiA (needs or is activated by PLP) (inhibited by L-ornithine, lys, a guanido compound, a ureido compound, spermidine)
2. H2O + agmatine => N-carbamoylputrescine + ammonium
   catalysed by: AguA (inhibited by Hg2+, iodoacetamide, p-chloromercuribenzoate); agmatine deaminase; agmatine iminohydrolase
3. N-carbamoylputrescine + 2 H+ + H2O => putrescine + ammonium + CO2
   catalysed by: N-carbamoylputrescine amidohydrolase; AguB (inhibited by p-chloromercuribenzoate, iodoacetamide, Hg2+); At2g27450

Identifier: ARGDEG-III-PWY
